PSMA3: pathway-derived functional interactions
Reactome functional interaction network. Organism: Homo sapiens.

- PSMA3 acts on [catalysis, same complex, shared input] AURKB.
- PSMA3 acts on [catalysis, shared input] CUL3.
- PSMA3 acts on [catalysis] AMER1, ANAPC1, ANAPC10, ANAPC11, ANAPC15, ANAPC16, ANAPC2, ANAPC4, ANAPC5, ANAPC7, APC, APOBEC3G, AURKA, AXIN1, AXIN2, BIRC2, BIRC3, BTRC, BUB1B, BUB3, CCDC22, CCND1, CCNE1, CCNE2, CD4, CD40, CD40LG, CDC16, CDC20, CDC23, CDC25A, CDC26, CDC27, CDC6, CDK1, CDK2, CDKN1A, CDKN1B, CFTR, CKS1B, COMMD1, COP1, CRY1, CRY2, CSNK1A1, CTNNB1, CUL1, CUL2, CUL5, DVL1, DVL2, DVL3, EGLN1, EGLN3, ELOB, ELOC, EPAS1, FBXL7, FBXO5, FZR1, GLI1, GLI2, GLI3, GMNN, GPR37, GSK3B, GTSE1, HECW1, HIF1A, HIF3A, HIVEP3, HNRNPD, ITCH, KLHL12, LIMD1, LTA, LTB, LTBR, MAD2L1, MAP3K14, MAPK6, NF1, NFE2L2, NFKB1, NFKB2, NFKBIA, NFKBIB, NFKBIE, NOTCH4, NUMB, OAZ1, OAZ2, OAZ3, ODC1, ORC1, PAK2, PER1, PER2, PLK1, PRICKLE1, PRKN, PTEN, PTTG1, RB1, RBX1, REL, RELA, RELB, RNF146, ROBO3, RPS27A, RUNX2, RUNX3, SEPTIN5, SHH, SKP1, SKP2, SMURF2, SNCAIP, SPOP, SPRED1, SUFU, TH, TNF, TNFRSF11A, TNFRSF12A, TNFRSF13C, TNFRSF1B, TNFSF11, TNFSF12, TNFSF13B, TNFSF14, TNKS, TNKS2, TP53, TP73, TRAF2, TRAF3, UBA52, UBB, UBC, UBE2C, UBE2D1, UBE2E1, UBE2S, UBXN7, VHL, WWP1, ZSWIM8.
- PSMA3 acts on and is acted on by [catalysis] SNCA.
- PSMA3 is functionally linked, without direction, to [same complex, shared input] ADRM1, NEDD8, NUB1, POMP, PSMA1, PSMA2, PSMA4, PSMA5, PSMA6, PSMA7, PSMA8, PSMB1, PSMB10, PSMB11, PSMB2, PSMB3, PSMB4, PSMB5, PSMB6, PSMB7, PSMB8, PSMB9, PSMC1, PSMC2, PSMC3, PSMC4, PSMC5, PSMC6, PSMD1, PSMD11, PSMD12, PSMD13, PSMD14, PSMD2, PSMD3, PSMD6, PSMD7, PSMD8, PSME1, PSME2, PSME3, PSME4, PSMF1, PSMG1, PSMG2, PSMG3, PSMG4, RIPPLY2, SEM1, TBX6, UBD, UCHL5, USP14.
- PSMA3 is functionally linked, without direction, to [shared input] BIRC5, CDCA8, INCENP, KLHL13, KLHL9, PAAF1, PSMD10, PSMD4, PSMD5.